prim-O-glucosylcimifugin
Homo sapiens, Comparative Toxicogenomics Database, MeSH C498945

Prim-O-glucosylcimifugin results in decreased expression of mRNA:
- F2RL1, MYLK (PMID 29910215)
- GSTM1, GSTP1 (PMID 34135758)

Prim-O-glucosylcimifugin affects the localization of protein:
- OCLN (PMID 29910215)

Prim-O-glucosylcimifugin results in increased expression of protein:
- TJP1 (PMID 29910215)

Effects on cell and tissue processes:
- prim-O-glucosylcimifugin results in decreased cellular senescence, in Achilles Tendon, Stem Cells (PMID 37872152)
- prim-O-glucosylcimifugin affects establishment of endothelial intestinal barrier, in Caco-2 Cells (PMID 29910215)
- prim-O-glucosylcimifugin inhibits the reaction [[p-Methoxy-N-methylphenethylamine results in increased positive regulation of histamine secretion by mast cell] which results in increased secretion of Histamine], in Mast Cells, Cells, Cultured (PMID 31050150)
- [prim-O-glucosylcimifugin results in increased positive regulation of response to drug] which results in increased susceptibility to and results in increased activity of Cisplatin, in A549 Cells (PMID 34135758)
- prim-O-glucosylcimifugin results in increased positive regulation of stem cell proliferation, in Achilles Tendon, Stem Cells (PMID 37872152)
